Taf3 (MGI:MGI:2388097)
GO-CAM causal activity model. Organism: Mus musculus.

Annotated activities:
- Taf3 acts causally upstream of or within transcription by RNA polymerase II [author statement supported by traceable reference: PMID 11438666]
- Taf3 acts causally upstream of or within regulation of transcription by RNA polymerase II [author statement supported by traceable reference: PMID 11438666]
Other statements:
- Taf3 (located in nucleus (part of spermatid)) [direct assay: PMID 12665565]
- Taf3 (located in nucleus (part of spermatocyte)) [direct assay: PMID 12665565]
- Taf3 (part of transcription factor TFIID complex) [sequence orthology: PMID 11438666]